Organism: Homo sapiens
Source: Surfaceome, subclasses

Members (11):
- ACP2, ACP4, CALHM2, CALHM5, NT5E, PLPP1, PLPP2, PLPP3, PLPPR1, PLPPR4, PLPPR5

Category: 3.1.3